Organism: Leptospira borgpetersenii serovar Hardjo-bovis (strain L550)

Member: 7-cyano-7-deazaguanine synthase, gene queC (LBL_0358), UniProt Q055M9, EC 6.3.4.20
  7-carboxy-7-carbaguanine + NH4(+) + 2 ATP => 7-cyano-7-carbaguanine + 2 AMP + 2 diphosphate + 2 H(+) [RHEA:27982]
  7-carboxy-7-carbaguanine + ATP + H(+) => 7-carboxyadenylyl-7-carbaguanine + diphosphate [RHEA:85175]
  7-carboxyadenylyl-7-carbaguanine + NH4(+) => 7-amido-7-carbaguanine + AMP + 2 H(+) [RHEA:85179]
  7-amido-7-carbaguanine + ATP => 7-iminomethyladenylyl-7-carbaguanine + diphosphate [RHEA:85183]
  7-iminomethyladenylyl-7-carbaguanine => 7-cyano-7-carbaguanine + AMP + H(+) [RHEA:85187]
  Cofactors: Zn(2+)
  Evidence for the pathway: by sequence model

Pathway: 7-cyano-7-deazaguanine biosynthesis (purine metabolism) in Leptospira borgpetersenii serovar Hardjo-bovis (strain L550).
